Pathway figure: Barluenga published the first Rh-catalyzed carbo-[3 + 2] cycloaddition of allenamides 467 with chromium alkenyl(methoxy)carbine complexes 468 ()
Paper: Allenamides: A Powerful and Versatile Building Block in Organic Synthesis. Ting Lu, et al. Chem Rev. ;113(7):4862-4904. PMC4539064, SF124

Caption: Barluenga published the first Rh-catalyzed carbo-[3 + 2] cycloaddition of allenamides 467 with chromium alkenyl(methoxy)carbine complexes 468 (). Most cyclization reactions took place with complete chemo-, regio-, and diastereoselectivities, leading to a broad range of functionalized amidocyclopentenes 469 in good to excellent yields. A tentative reaction pathway for the cycloaddition involved the Fischer-type rhodium(I)-carbene complexes 470 generated via a chromium-rhodium exchange. CO appears to be critical in this cycloaddition, as it not only improved the efficiency of the catalytic reaction by favoring the transmetallation step, but also allowed almost quantitatively recovery of Cr(CO)6.
